DOA4 (SGD:S000002476)
Organism: Saccharomyces cerevisiae S288C
Type: Gene Ontology causal activity model

Annotated activities:
- DOA4 has cysteine-type deubiquitinase activity [direct assay: PMID 8247125]
- DOA4 acts in ubiquitin-dependent protein catabolic process [mutant phenotype: PMID 17145966]
- DOA4 acts in ubiquitin recycling [mutant phenotype: PMID 19410548]
- DOA4 acts in endocytosis [mutant phenotype: PMID 9119204]
- DOA4 acts in intralumenal vesicle formation [genetic interaction: PMID 23444383]
- DOA4 acts in ubiquitin-dependent protein catabolic process via the multivesicular body sorting pathway [mutant phenotype: PMID 17376168]
- DOA4 acts in free ubiquitin chain depolymerization [direct assay: PMID 19410548]
- DOA4 acts in ATP export [mutant phenotype: PMID 26585826]
- DOA4 acts in regulation of DNA replication [mutant phenotype: PMID 8657109]
- DOA4 has zinc ion binding [automatically integrated combinatorial: PMID 30358795]
Other statements:
- DOA4 (located in cytosol) [high throughput direct assay: PMID 26928762]
- DOA4 (located in endosome) [direct assay: PMID 17145966]
- DOA4 (located in mitochondrion) [high throughput direct assay: PMID 14576278]
- DOA4 (part of proteasome complex) [direct assay: PMID 10069815]